A drug

[Properties]
Formula: C16H23NO
Exact mass: 245.1780
Mol weight: 245.36

[Efficacy]
Analgesic, Opioid receptor agonist/antagonist

[Targets]
OPRM1
OPRK1

[Pathways of the targets]
Neuroactive ligand-receptor interaction (hsa04080)

[Class]
Analgesic
DG01984  Opioid analgesics
DG01587  Opioid receptor agonist/antagonist

Name of this drug: Dezocine (USAN)
KEGG drug D00838
Also called: Dalgan (TN)

[Classification]
Anatomical Therapeutic Chemical (ATC) classification > N NERVOUS SYSTEM > N02 ANALGESICS > N02A OPIOIDS > N02AX Other opioids > N02AX03 Dezocine
Drug groups > Analgesic > DG01984  Opioid analgesics
Drug groups > Analgesic > DG01587  Opioid receptor agonist/antagonist
Target-based classification of drugs > G Protein-coupled receptors > Rhodopsin family > Opioid > OPRM1
Target-based classification of drugs > G Protein-coupled receptors > Rhodopsin family > Opioid > OPRK1

[Comment]
Same as: C08010
ATC code: N02AX03

[Cross-references]
CAS: 53648-55-8
PubChem: 7847903
ChEBI: 4474
LigandBox: D00838
J-GLOBAL: J10.888J
